Pathway figure: TGFB targeting factors that “lock” NK cell functions
Paper: Transforming Growth Factor-β: A Multifunctional Regulator of Cancer Immunity. Vivian Weiwen Xue, et al. Cancers (Basel). 2020 Nov;12(11):3099. PMC7690808, Figure 3
Candidate Homo sapiens genes, from OCR of the figure and alias matching: TGFBR1, SMAD3, MTOR, EOMES, CD69, CD226

Caption: TGF-β targeting factors that “lock” NK cell functions. TGF-β impairs the balance between activating signals and inhibitory signals on NK cells to block the activation of NK cells. Their anti-tumour activity is reduced by downregulating the mTOR pathway and upregulating the Smad3/E4BP4 pathway. The conversion of NK cell to innate lymphoid cell under the high levels of TGF-β leads to the loss of the metastasis-restraining function of NK cells through the expression of CD69, CD49a, and TRAIL, and the loss of EOMES.
